SLC25A4 (solute carrier family 25 (mitochondrial carrier; adenine nucleotide translocator), member 4)
Signalling relations curated in SPIKE. Organism: Homo sapiens.

Interacts with: GRB2 (Y2H) [PMID 17145710]; TNFRSF1B (Y2H) [PMID 14743216, 17145710]; NR3C1 (IP) [PMID 16189514]; AR (IP) [PMID 12039962, 16713569]; BAX (IP) [PMID 16189514]